RAB12 (Homo sapiens): relations recorded in Comparative Toxicogenomics Database

RAB12 is affected by (-)-demecolcine [PMID 23649840]; (-)-epigallocatechin 3-gallate [PMID 22079256]; Bisphenol B [PMID 34186270]; FR900359 [PMID 37730182]; Resveratrol [PMID 23557933]; Vincristine [PMID 23649840]; benzo[a]pyrene [PMID 27901495]; bisphenol A [PMID 31629898]; bisphenol F [PMID 34186270]; folic acid [PMID 21867686]; ivermectin [PMID 32959892]; lead(0) [PMID 28903495]; methylmercury chloride [PMID 28001369]; phenol red [PMID 31629898]; potassium chromate [PMID 22079256]; sunitinib [PMID 31533062]; valproic acid [PMID 20546886, 25979313, 29154799].